TFR2: innate immunity interactions
Curated in InnateDB. Organism: Homo sapiens.

TFR2 interacts with HFE (physical association). anti tag coimmunoprecipitation, liver cancer cell, PMID 19254567